Curated chemical-gene interactions, Comparative Toxicogenomics Database
Organism: Pan troglodytes

Interactions in context:
- the compound inhibits the reaction [CYP3A4 protein results in increased oxidation of 7-benzyloxy-4-trifluoromethylcoumarin] (PMID 19299527)

Compound: Quinidine (MeSH D011802)
